Pathway figure: Mosaic Evolution of the Phosphopantothenate Biosynthesis Pathway in Bacteria and Archaea
Paper: Mosaic Evolution of the Phosphopantothenate Biosynthesis Pathway in Bacteria and Archaea. Luc Thomès, et al. Genome Biol Evol. 2021 Feb;13(2):evaa262. PMC7883664, F1

Caption: Bacterial and archaeal phosphopantothenate biosynthetic pathways. Most bacteria, like eukaryotes, use PS and PanK to synthetize 4′-phosphopantothenate from pantoate. The alternative pathway utilized by most archaea involve PoK and PPS enzymes that catalyze similar reactions but in the reverse reaction order.
